MIR662 (Homo sapiens): relations recorded in Comparative Toxicogenomics Database

MIR662 is affected by hydrogen peroxide [PMID 26339600].